JUND
Type: protein
Organism: Homo sapiens
Identifier: P17535
Protein name: Transcription factor JunD

Curated causal relations that act on it:
1. (-)-anisomycin (chemical) up-regulates JUND by chemical activation.
  Evidence (Other; Homo sapiens; CellSignaling)
2. ERK1/2 (protein family: MAPK3, MAPK1) up-regulates JUND by phosphorylation.
  Evidence (PMID 22327296; Homo sapiens; inferred from 70% family members): Menin binds the jun family transcription factor jund and inhibits its transcriptional activity. The menin-jund interaction blocks jun n-terminal kinase (jnk)-mediated jund phosphorylation and suppresses jund-induced transcription. We found a role for phosphorylation of the ser100 residue of jund;jund phosphorylation were prevented by inhibitors of calcium, calmodulin, or erk1/2 kinase.
3. Gbeta (protein family: GNB5, GNB3, GNB1, GNB2, GNB4) up-regulates JUND by phosphorylation.
  Evidence (PMID 22327296; Homo sapiens; inferred from 70% family members): Menin binds the jun family transcription factor jund and inhibits its transcriptional activity. The menin-jund interaction blocks jun n-terminal kinase (jnk)-mediated jund phosphorylation and suppresses jund-induced transcription. We found a role for phosphorylation of the ser100 residue of jund;jund phosphorylation were prevented by inhibitors of calcium, calmodulin, or erk1/2 kinase.
4. MAPK1 (Mitogen-activated protein kinase 1) up-regulates JUND by phosphorylation at Ser100 (LGLLKLAsPELERLI).
  Evidence (PMID 22327296; Homo sapiens): Menin binds the jun family transcription factor jund and inhibits its transcriptional activity. The menin-jund interaction blocks jun n-terminal kinase (jnk)-mediated jund phosphorylation and suppresses jund-induced transcription. We found a role for phosphorylation of the ser100 residue of jund;jund phosphorylation were prevented by inhibitors of calcium, calmodulin, or erk1/2 kinase.
5. MAPK3 (Mitogen-activated protein kinase 3) up-regulates JUND by phosphorylation at Ser100 (LGLLKLAsPELERLI).
  Evidence (PMID 22327296; Homo sapiens): Menin binds the jun family transcription factor jund and inhibits its transcriptional activity. The menin-jund interaction blocks jun n-terminal kinase (jnk)-mediated jund phosphorylation and suppresses jund-induced transcription. We found a role for phosphorylation of the ser100 residue of jund;jund phosphorylation were prevented by inhibitors of calcium, calmodulin, or erk1/2 kinase.
6. MAPK8 (Mitogen-activated protein kinase 8) up-regulates JUND by phosphorylation at Ser100 (LGLLKLAsPELERLI).
  Evidence (PMID 22327296; Homo sapiens): Menin binds the jun family transcription factor jund and inhibits its transcriptional activity. The menin-jund interaction blocks jun n-terminal kinase (jnk)-mediated jund phosphorylation and suppresses jund-induced transcription. We found a role for phosphorylation of the ser100 residue of jund;jund phosphorylation were prevented by inhibitors of calcium, calmodulin, or erk1/2 kinase.